MNXR198559: Sphinganine-1-phosphate palmitaldehyde-lyase Sphingolipid metabolism

Reaction: sphing-4-enine 1-phosphate (MNXM1104091) = 2-hexadecenal (MNXM1371121) + phosphoethanolamine (MNXM187)
Mass and charge balanced.
Compounds:
- sphing-4-enine 1-phosphate (MNXM1104091; chebi:60119), C18H37NO5P, charge -1, SMILES CCCCCCCCCCCCC/C=C/[C@@H](O)[C@@H]([NH3+])COP(=O)([O-])[O-]
- 2-hexadecenal (MNXM1371121; chebi:231423), C16H30O, charge 0, SMILES CCCCCCCCCCCCCC=CC=O
- phosphoethanolamine (MNXM187; chebi:58190), C2H7NO4P, charge -1, SMILES [NH3+]CCOP(=O)([O-])[O-]
EC numbers: 4.1.2.27 (sphinganine-1-phosphate aldolase)

The same reaction in each source database:
- BiGG r0786 (Sphinganine-1-phosphate palmitaldehyde-lyase Sphingolipid metabolism): Ethanolamine phosphate C2H7NO4P + Hexadecenal = Sphingosine 1-phosphate
